ABC transporter branched-chain amino acid (TC 3.A.1.4.1) (SEED subsystem)

Functional roles, each with the reactions it catalyses.

Branched-chain amino acid ABC transporter, amino acid-binding protein (TC 3.A.1.4.1)
  rxn05161: H2O [inside] + ATP [inside] + L-Leucine [outside] => ADP [inside] + Phosphate [inside] + H+ [inside] + L-Leucine [inside]
  rxn05168: H2O [inside] + ATP [inside] + L-Valine [outside] => ADP [inside] + Phosphate [inside] + H+ [inside] + L-Valine [inside]
  rxn05179: H2O [inside] + ATP [inside] + L-Isoleucine [outside] => ADP [inside] + Phosphate [inside] + H+ [inside] + L-Isoleucine [inside]
Branched-chain amino acid transport ATP-binding protein livF (TC 3.A.1.4.1)
  rxn05161: H2O [inside] + ATP [inside] + L-Leucine [outside] => ADP [inside] + Phosphate [inside] + H+ [inside] + L-Leucine [inside]
  rxn05168: H2O [inside] + ATP [inside] + L-Valine [outside] => ADP [inside] + Phosphate [inside] + H+ [inside] + L-Valine [inside]
  rxn05179: H2O [inside] + ATP [inside] + L-Isoleucine [outside] => ADP [inside] + Phosphate [inside] + H+ [inside] + L-Isoleucine [inside]
Branched-chain amino acid transport ATP-binding protein livG (TC 3.A.1.4.1)
  rxn05161: H2O [inside] + ATP [inside] + L-Leucine [outside] => ADP [inside] + Phosphate [inside] + H+ [inside] + L-Leucine [inside]
  rxn05168: H2O [inside] + ATP [inside] + L-Valine [outside] => ADP [inside] + Phosphate [inside] + H+ [inside] + L-Valine [inside]
  rxn05179: H2O [inside] + ATP [inside] + L-Isoleucine [outside] => ADP [inside] + Phosphate [inside] + H+ [inside] + L-Isoleucine [inside]
Branched-chain amino acid transport system permease protein livM (TC 3.A.1.4.1)
  rxn05161: H2O [inside] + ATP [inside] + L-Leucine [outside] => ADP [inside] + Phosphate [inside] + H+ [inside] + L-Leucine [inside]
  rxn05168: H2O [inside] + ATP [inside] + L-Valine [outside] => ADP [inside] + Phosphate [inside] + H+ [inside] + L-Valine [inside]
  rxn05179: H2O [inside] + ATP [inside] + L-Isoleucine [outside] => ADP [inside] + Phosphate [inside] + H+ [inside] + L-Isoleucine [inside]
High-affinity branched-chain amino acid transport system permease protein LivH (TC 3.A.1.4.1)
  rxn05161: H2O [inside] + ATP [inside] + L-Leucine [outside] => ADP [inside] + Phosphate [inside] + H+ [inside] + L-Leucine [inside]
  rxn05168: H2O [inside] + ATP [inside] + L-Valine [outside] => ADP [inside] + Phosphate [inside] + H+ [inside] + L-Valine [inside]
  rxn05179: H2O [inside] + ATP [inside] + L-Isoleucine [outside] => ADP [inside] + Phosphate [inside] + H+ [inside] + L-Isoleucine [inside]
High-affinity leucine-specific transport system, periplasmic binding protein livK (TC 3.A.1.4.1)
  rxn05161: H2O [inside] + ATP [inside] + L-Leucine [outside] => ADP [inside] + Phosphate [inside] + H+ [inside] + L-Leucine [inside]

Class: Membrane Transport > ABC transporters